rab11fip4a (ZFIN:ZDB-GENE-040718-266)
Organism: Danio rerio
Type: Gene Ontology causal activity model

Annotated activities:
- rab11fip4a acts causally upstream of or within regulation of cell cycle [PMID 16457799]
- rab11fip4a acts causally upstream of or within eye morphogenesis [PMID 16457799]